# questin hydroquinone:oxygen 10,4a-oxidoreductase (ring-opening)
KEGG reaction R13604

## Equation
Questin hydroquinone + Oxygen <=> Demethylsulochrin

## Enzymes
1.14.13.44 2-hydroxybiphenyl 3-monooxygenase (EC 1.13.11.96)
